iCW773R: Membrane Lipid Metabolism
Organism: Corynebacterium glutamicum ATCC 13032
15 reactions and 12 genes.
The model file names no subsystems; reactions are grouped by the subsystem or pathway that their identifiers have in BiGG, VMH, KEGG or MetaCyc, so a group may be only a fragment of its pathway.

- 2 Acetyl-CoA ⇌ Acetoacetyl-CoA + CoA in the cytosol. acetyl-CoA C-acetyltransferase (EC 2.3.1.9), encoded by CGL_RS11860.
- Acetyl-CoA + ATP + Bicarbonate → ADP + H+ + Malonyl-CoA + Phosphate in the cytosol. acetyl-CoA carboxylase (EC 6.4.1.2), encoded by Cgl0831 or CGL_RS14300.
- acyl carrier protein + Malonyl-CoA ⇌ CoA + Malonyl-[acyl-carrier protein] in the cytosol. Malonyl-CoA-ACP transacylase (EC 2.3.1.39), encoded by CGL_RS06955 or Cgl2254 or cg3050 or tmaT or CGL_RS14400.
- Acetyl-ACP + H+ + Malonyl-[acyl-carrier protein] → acyl carrier protein + Acetoacetyl-ACP + CO2 in the cytosol. beta-ketoacyl-ACP synthase (EC 2.3.1.41), encoded by acpS or CGL_RS13375 or Cgl2872.
- acyl carrier protein + Acetyl-CoA ⇌ Acetyl-ACP + CoA in the cytosol. Acetyl-CoA ACP transacylase (EC 2.3.1.38), encoded by CGL_RS06955 or Cgl2254 or cg3050 or tmaT or CGL_RS14400.
- Acetyl-CoA + H+ + Malonyl-[acyl-carrier protein] → Acetoacetyl-ACP + CO2 + CoA in the cytosol. beta-ketoacyl-ACP synthase (2) (EC 2.3.1.180), encoded by acpS or CGL_RS13375 or Cgl2872.
- H+ + Malonyl-[acyl-carrier protein] → Acetyl-ACP + CO2 in the cytosol. Malonyl-ACP decarboxylase (EC 2.3.1, 4.1.1.87), no gene assigned.
- Butanoyl-CoA + FAD ⇌ Crotonoyl-CoA + FADH2 in the cytosol. acyl-CoA dehydrogenase (butanoyl-CoA) (EC 1.3.3.6, 1.3.8.1, 1.3.8.7), encoded by CGL_RS01510.
- FAD + Hexanoyl-CoA (n-C6:0CoA) ⇌ FADH2 + Trans-Hex-2-enoyl-CoA in the cytosol. acyl-CoA dehydrogenase (hexanoyl-CoA) (EC 1.3.99.3), encoded by CGL_RS01510.
- FAD + Octanoyl-CoA (n-C8:0CoA) ⇌ FADH2 + Trans-Oct-2-enoyl-CoA in the cytosol. acyl-CoA dehydrogenase (octanoyl-CoA) (EC 1.3.3.6, 1.3.8.7, 1.3.8.8), encoded by CGL_RS01510.
- Decanoyl-CoA (n-C10:0CoA) + FAD ⇌ Trans-Dec-2-enoyl-CoA + FADH2 in the cytosol. acyl-CoA dehydrogenase (decanoyl-CoA) (EC 1.3.99.3), encoded by CGL_RS01510.
- Dodecanoyl-CoA (n-C12:0CoA) + FAD ⇌ Trans-Dodec-2-enoyl-CoA + FADH2 in the cytosol. acyl-CoA dehydrogenase (dodecanoyl-CoA) (EC 1.3.3.6, 1.3.8.7, 1.3.8.8), encoded by CGL_RS01510.
- FAD + Tetradecanoyl-CoA (n-C14:0CoA) ⇌ FADH2 + Trans-Tetradec-2-enoyl-CoA in the cytosol. acyl-CoA dehydrogenase (tetradecanoyl-CoA) (EC 1.3.3.6, 1.3.8.7, 1.3.8.8), encoded by CGL_RS01510.
- FAD + Palmitoyl-CoA (n-C16:0CoA) ⇌ FADH2 + Trans-Hexadec-2-enoyl-CoA in the cytosol. acyl-CoA dehydrogenase (hexadecanoyl-CoA) (EC 1.3.3.6, 1.3.8.7, 1.3.8.8), encoded by CGL_RS01510.
- FAD + Stearoyl-CoA (n-C18:0CoA) ⇌ FADH2 + Trans-Octadec-2-enoyl-CoA in the cytosol. acyl-CoA dehydrogenase (octadecanoyl-CoA), encoded by CGL_RS01510.